Relations of Homo sapiens MTMR9LP in Comparative Toxicogenomics Database, through Pathway Commons
This database curates links between chemicals and genes. Its gene-to-gene pairs are inferred by rule, often only because both genes are linked to the same chemical, so the cited papers may not show a direct effect.

MTMR9LP has its expression controlled by INS [PMID 28628672].
MTMR9LP is affected by 3-isobutyl-1-methyl-7H-xanthine [PMID 28628672]; 4,4'-sulfonyldiphenol [PMID 28628672]; N,N-diethyl-m-toluamide [PMID 28991164]; aflatoxin B1 [PMID 21641981]; aristolochic acid A [PMID 33212167]; cisplatin [PMID 27392435]; dexamethasone [PMID 28628672]; fipronil [PMID 28991164]; indometacin [PMID 28628672]; valproic acid [PMID 23179753, 25979313, 28001369].